3,6,7,9-tetrahydroxy-3-methyl-2,3-dihydro-1H-naphtho[2,1-b]pyran-1-one (cpd38304) in ModelSEED biochemistry

formula C14H11O6, charge -1; SMILES CC1(O)CC(=O)c2c(cc([O-])c3c(O)cc(O)cc23)O1; InChIKey XHAKGHGCOBKEEK-UHFFFAOYSA-M

Synonyms: 3,6,7,9-tetrahydroxy-3-methyl-1H,2H,3H-naphtho[2,1-b]pyran-1-one(1-); 3,6,7,9-tetrahydroxy-3-methyl-2,3-dihydro-1H-benzo[f]chromen-1-one(1-); 3,7,9-trihydroxy-3-methyl-1-oxo-2,3-dihydro-1H-benzo[f]chromen-6-olate; 3,7,9-trihydroxy-3-methyl-1-oxo-2,3-dihydro-1H-naphtho[2,1-b]pyran-6-olate

ChEBI 142802

Formed in:
- Acetyl-CoA + 5 H+ + 6 Malonyl-CoA => H2O + 7 CoA + 6 CO2 + 3,6,7,9-tetrahydroxy-3-methyl-2,3-dihydro-1H-naphtho[2,1-b]pyran-1-one (rxn48729)
Consumed in:
- NADPH + O2 + 2 H+ + 3,6,7,9-tetrahydroxy-3-methyl-2,3-dihydro-1H-naphtho[2,1-b]pyran-1-one => 2 H2O + NADP + 2,3,4,7,9-pentahydroxy-6-methyl-1H-phenalen-1-one (rxn48836)